Organism: Pseudomonas aeruginosa PAO1
Location: Cytoplasmic Membrane

Protein: conserved hypothetical protein (PA1007); also called perM